Kiss1 (MGI:MGI:2663985)
Organism: Mus musculus
Type: Gene Ontology causal activity model

Annotated activities:
- Kiss1 acts causally upstream of or within negative regulation of cell population proliferation [physical interaction: PMID 12359743]
- Kiss1 acts causally upstream of or within decidualization (occurs in uterus; occurs in stromal cell) [mutant phenotype: PMID 24830702]
- Kiss1 acts causally upstream of or within negative regulation of cell migration [physical interaction: PMID 12359743]
- Kiss1 acts causally upstream of or within G protein-coupled receptor signaling pathway [direct assay: PMID 12359743]
- Kiss1 has protein binding; input Kiss1r [physical interaction: PMID 12359743]